2-Oxoethane-1-sulfonamide
KEGG compound C22978
Also called: 2-Sulfamoylacetaldehyde

Reactions:
- L-Cysteine + 2 Oxygen <=> 2-Oxoethane-1-sulfonamide + CO2 + H2O (R13404, EC 1.13.11.95)
- (Z)-2-Aminoethene-1-sulfonate + H2O <=> 2-Oxoethane-1-sulfonamide + H2O (R13407, EC 1.13.11.95)
